# Dmtf1 (cyclin D binding myb like transcription factor 1)

Organism: Mus musculus
Source: TRRUST v2
Content: regulatory links found by sentence-based text mining and checked by hand

Activated targets (1):
- Cdkn2a (cyclin dependent kinase inhibitor 2A): PMID 17546045, 23938323, 17237816

Repressed targets (4):
- Areg (amphiregulin): PMID 19816943
- Egr1 (early growth response 1): PMID 19816943
- Junb (jun B proto-oncogene, AP-1 transcription factor subunit): PMID 19816943
- Tsp1 (tumor suppressor region 1): PMID 19816943

Targets, direction not stated (3):
- Ets2 (Ets proto-oncogene 2, transcription factor): PMID 9786929
- Ccnd2 (cyclin D2): PMID 17237816
- Ets1 (Ets proto-oncogene 1, transcription factor): PMID 9786929
